Trim28: innate immunity interactions
Curated in InnateDB. Organism: Mus musculus.

- Eed physically associates with Trim28 (physical association). coimmunoprecipitation, stem cell, embryo, PMID 24457600